Curated chemical-gene interactions, Comparative Toxicogenomics Database
Organism: Mus musculus

Interactions in context:
- [cafestol co-treated with the compound] results in increased expression of GSTA1 protein (PMID 11309284)
- [cafestol co-treated with the compound] results in increased expression of GSTA2 protein (PMID 11309284)
- [cafestol co-treated with the compound] results in increased expression of GSTA3 protein (PMID 11309284)
- [cafestol co-treated with the compound] results in increased expression of GSTA4 protein (PMID 11309284)
- [cafestol co-treated with the compound] results in increased expression of GSTM1 protein (PMID 11309284)
- [cafestol co-treated with the compound] results in increased expression of GSTM5 protein (PMID 11309284)
- [cafestol co-treated with the compound] affects the activity of NFE2L2 protein (PMID 11309284)
- [cafestol co-treated with the compound] results in increased expression of NQO1 protein (PMID 11309284)

Compound: kahweol palmitate (MeSH C033997)
